Organism: Homo sapiens

Regulation collected from pathway and interaction resources:
- FOXP3 (Forkhead box protein P3) regulates transcription of [this gene product] [HTRIdb; PMID 20554955]
- Binding partners, no direction known: SCN3B [HINT, HuRI, IntAct; PMID 33961781, 32296183]

Intercellular roles and location: intracellular, transmembrane

Target: ARV1
Identifier: Q9H2C2
Protein name: Protein ARV1